de-N-acetylase involved in persistence, DnpA hypothetical protein (dnpA, PA5002)

Organism: Pseudomonas aeruginosa PAO1
Location: Cytoplasmic
General function: lipopolysaccharide core region biosynthetic process, response to antibiotic

Gene Ontology
Process: lipopolysaccharide core region biosynthetic process; response to antibiotic